ModelSEED model template for archaea, version 6. Each reaction is followed by the functional roles that bring it into a model.

L-Arginine <=> D-Arginine (rxn00406; conditional)
H2O + D-Arginine <=> Urea + D-Ornithine (rxn01779; conditional)
H2O + O2 + D-Ornithine => NH3 + H2O2 + 2-Oxo-5-aminovalerate (rxn01778; conditional)
Ornithine <=> D-Ornithine (rxn00472; conditional)
D-Ornithine <=> 2,4-Diaminopentanoate (rxn01780; conditional)
H2O + NAD + 2,4-Diaminopentanoate <=> NADH + NH3 + H+ + 2-Amino-4-oxopentanoate (rxn02930; conditional)
H2O + NADP + 2,4-Diaminopentanoate <=> NADPH + NH3 + H+ + 2-Amino-4-oxopentanoate (rxn02931; conditional)
H2O + O2 + D-Arginine => NH3 + H2O2 + 2-Oxo-5-guanidinopentanoate (rxn02091; conditional)

Name of this pathway: D-Arginine and D-ornithine metabolism